Naphthyl-2-oxomethyl-succinyl-CoA (cpd09822) in ModelSEED biochemistry

formula C36H41N7O20P3S, charge -5, mass 1017.0; SMILES CC(C)(COP(=O)([O-])OP(=O)([O-])OC[C@H]1O[C@@H](n2cnc3c(N)ncnc32)[C@H](O)[C@@H]1OP(=O)([O-])[O-])[C@@H](O)C(=O)NCCC(=O)NCCSC(=O)C(CC(=O)[O-])C(=O)c1ccc2ccccc2c1; InChIKey GXAPHCAQTPKOBU-GKUVPWJKSA-I

KEGG C14119

Formed in:
- Naphthyl-2-hydroxymethyl-succinyl CoA => 2 H+ + Naphthyl-2-oxomethyl-succinyl-CoA (rxn04716, EC 1.1.-.-)
- Naphthyl-2-oxomethyl-succinyl-CoA [inside] <=> Naphthyl-2-oxomethyl-succinyl-CoA [outside] (rxn32976)
Consumed in:
- CoA + Naphthyl-2-oxomethyl-succinyl-CoA <=> Succinyl-CoA + 2-Naphthoyl-CoA (rxn04717, EC 2.3.1.-)